Organism: Pneumocystis carinii (strain B80) (Rat pneumocystis pneumonia agent) (Pneumocystis carinii f. sp. carinii)

Member: Sterol 24-C-methyltransferase, gene erg6, UniProt Q96WX4, EC 2.1.1.-
  lanosterol + S-adenosyl-L-methionine = eburicol + S-adenosyl-L-homocysteine + H(+) [RHEA:52652] PMID:11906033, PMID:12010494
  eburicol + S-adenosyl-L-methionine = (24Z)-ethylidenelanosterol + S-adenosyl-L-homocysteine + H(+) [RHEA:55088] PMID:11906033, PMID:12010494
  Function: Catalyzes the transfer of 2 methyl groups from 2 S-adenosyl-methionine molecules to the C-24 of lanosterol, producing first eburicol (24-methylenelanosterol) from lanosterol and then pneumocysterol (24Z-ethylidenelanosterol) from eburicol.
  Evidence for the pathway: curator inference (PMID:12010494)

Pathway: Steroid metabolism in Pneumocystis carinii (strain B80) (Rat pneumocystis pneumonia agent) (Pneumocystis carinii f. sp. carinii).
